Calcineurin

Organism: Homo sapiens

Subunits
Serine/threonine-protein phosphatase 2B catalytic subunit alpha isoform (PPP3CA, UniProt Q08209), EC 3.1.3.16. Calcium-dependent, calmodulin-stimulated protein phosphatase. Many of the substrates contain a PxIxIT motif. This subunit may have a role in the calmodulin activation of calcineurin. Dephosphorylates DNM1L, HSPB1 and SSH1.
Calcineurin subunit B type 1 (PPP3R1, UniProt P63098). Regulatory subunit of calcineurin, a calcium-dependent, calmodulin stimulated protein phosphatase. Confers calcium sensitivity